Candidate Homo sapiens genes, from OCR of the figure and alias matching: TRPV4, RHOA, LRP6, LRP5, CTNNB1, SOST
Candidate Mus musculus genes, from OCR of the figure and alias matching: Trpv4, Rhoa, mn, Lrp6, Lrp5, Ctnnb1, Sost

Caption: Osteocyte response to loading involves several negative feedback loops that down-regualte specific components that contribute to the mechanotransduction pathway. Hemi-channels and voltage sensitive ion channels are prone to inactivation via ERK1/2 and CaMKII, respectively, while stretch activated ion channels are desensitized by changes in cell stiffness following reorganization of the cytoskeleton. Activation of transcription factors CREB and beta-catenin via prosteglandins are prone to inactivation by PP-2A as well as the loss of receptors through endocytosis
Paper: The Diminishing Returns of Mechanical Loading and Potential Mechanisms that Desensitize Osteocytes. Joseph D. Gardinier. Curr Osteoporos Rep. ;19(4):436-443. PMC9306018, F1
Pathway figure: Diminishing Returns of Mechanical Loading and Potential Mechanisms that Desensitize Osteocytes
